Mutual Regulation between Redox and Hypoxia-Inducible Factors in Cardiovascular and Renal Complications of Diabetes
Mutual Regulation between Redox and Hypoxia-Inducible Factors in Cardiovascular and Renal Complications of Diabetes. Carla Iacobini, et al. Antioxidants (Basel). 2022 Nov;11(11):2183. PMC9686572, F2

Regulation of hypoxia-inducible factor (HIF) signaling by oxygen (O2)-dependent and O2-independent mechanisms. There are conflicting opinions on the effects of metabolic factors, particularly hyperglycemia, on the stability of HIF-α proteins (mainly HIF-1α). Refer to the main text for detailed description. Black arrows/lines and light blue boxes/ovals indicate components and processes of the HIF-α degradation pathway in oxygenated cells (black solid arrows/lines) or metabolic factors that may impair HIF-α stabilization in hypoxic conditions (black dashed line). Red arrows/lines and yellow boxes indicate oxygen-dependent (red solid arrows/lines) and oxygen-independent stimuli (red dotted lines) promoting the stabilization and transcriptional activity of HIF-α proteins. ROS = reactive oxygen species; PHDs = prolyl hydroxylase domain proteins; FIH-1 = factor-inhibiting HIF-1; Pro-OH = proline hydroxylation; N-OH = asparagine hydroxylation; VHL = von Hippel–Lindau; CBP = cAMP response element-binding protein; p300 = E1A binding protein p300; HRE = hypoxia-response element.
